BMP signaling pathway
A Comprehensive Review Exploring the Role of Bone Morphogenetic Proteins [BMP]: Biological Mechanisms. Akanksha A. Kalal, et al. Curr Issues Mol Biol. 2025 Mar;47(3). PMC11941256, F1

Schematic representation of BMP signaling pathway. Abbreviations: ALK—activin receptor-like kinase; BMP—morphogenetic proteins; BMPRII—BMP type II receptor; ActRII—activin type II receptor; MAPK—mitogen-activated protein kinase; ERK—extracellular signal-regulated kinase

Text mining of the figure suggests these Homo sapiens genes: BMP7, BMP5, BMP2, BMP4, BMP6, RHO
